Left side:
- acetamide: CHEBI:27856; formula C2H5NO, charge 0; SMILES CC(N)=O
Right side:
- acetonitrile: CHEBI:38472; formula C2H3N, charge 0; SMILES CC#N
- H2O [water]: CHEBI:15377; formula H2O, charge 0; SMILES O
Reaction SMILES (left to right): CC(N)=O>>CC#N.[H]O[H]
Status: approved, chemically balanced.

Enzymes curated in Swiss-Prot (1 proteins, 1 organisms):
- Caldalkalibacillus thermarum (strain TA2.A1): nthA, Cobalt-containing nitrile hydratase subunit alpha (F5L3T2; physiological direction right-to-left; experimental; PMID:35919716)

Literature: PMID:2013281

These participants make up RHEA:85603: acetamide = acetonitrile + H2O
Gene Ontology function: GO:0018822 nitrile hydratase activity
Comment: Published in: Asano Y., Fujishiro K., Tani Y., Yamada H. (1992) Aliphatic Nitrile Hydratase from Arthrobacter sp. J-1 Purification and Characterization. Agric. Biol. Chem. 46: 1165-1174. DOI:10.1271/bbb1961.46.1165
Specific form of: an aliphatic primary amide = an aliphatic nitrile + H2O (RHEA:12673)
